Ortholog: two-component system, CitB family, sensor histidine kinase DcuS
KEGG ortholog K07701
Symbol: dcuS
EC: 2.7.13.3

Pathways:
* Two-component system (map02020)

Functional classification:
* KEGG Orthology (KO) > Brite Hierarchies > Protein families: metabolism > Protein kinases
* KEGG Orthology (KO) > Brite Hierarchies > Protein families: signaling and cellular processes > Two-component system
* Enzymes > 2. Transferases > 2.7  Transferring phosphorus-containing groups > 2.7.13  Protein-histidine kinases > 2.7.13.3  histidine kinase
* Protein kinases > Histidine kinases > CitB family [OT]
* Two-component system > CitB family > DcuS-DcuR (C4-dicarboxylate metabolism)

Genes in model organisms:
* Escherichia coli K-12 MG1655: dcuS

Cross-references:
* COG: COG3290
* GO: 0000155

References:
* Zientz E et al. Fumarate regulation of gene expression in Escherichia coli by the DcuSR (dcuSR genes) two-component regulatory system. J Bacteriol 180:5421-5 (1998) PMID:9765574 [E.coli]
